EZH2: innate immunity interactions
Curated in InnateDB. Organism: Homo sapiens.

EZH2 physically associates with HOXB7 promoter (physical association). chromatin immunoprecipitation assay, squamous epithelial cell, lung adenocarcinoma cell line, PMID 24853421
EZH2 physically associates with LRRFIP1 (physical association). anti bait coimmunoprecipitation, lymphocyte, chronic myeloid leukemia cell line, PMID 24567534
EZH2 physically associates with TNF gene (physical association; TNF DNA). chromatin immunoprecipitation assay, lymphocyte, chronic myeloid leukemia cell line, PMID 24567534
EZH2 physically associates with the TNF promoter (physical association; TNF DNA). chromatin immunoprecipitation assay, lymphocyte, chronic myeloid leukemia cell line, PMID 24567534
LRRFIP1 physically associates with EZH2 (physical association). coimmunoprecipitation, lymphocyte, chronic myeloid leukemia cell line, PMID 24567534